A mathematical model (Homo sapiens)

Compartments: compartment_1 (size 1)

Species
- IIa: initial 0; UniProt P00734 F2
- VIII: initial 0.7; UniProt P00451 F8
- VIIIa: initial 0; UniProt P00451 F8
- APC_PS: initial 0; UniProt P04070 PROC; UniProt P07225 PROS1
- IX: initial 89.6; UniProt P00740 F9
- IXa: initial 0; UniProt P00740 F9
- XIa: initial 4.5288; UniProt P03951 F11
- XI: initial 10.3734; UniProt P03951 F11
- XIIa: initial 0; UniProt P00748 F12
- VII: initial 10; UniProt P08709 F7
- VIIa: initial 0; UniProt P08709 F7
- X: initial 174.3; UniProt P00742 F10
- Xa: initial 0; UniProt P00742 F10
- IXa_VIIIa: initial 0; UniProt P00740 F9; UniProt P00451 F8
- V: initial 26.7; UniProt P12259 F5
- Va: initial 0; UniProt P12259 F5
- II: initial 1394.4; UniProt P00734 F2
- F: initial 0; UniProt P02671 FGA; UniProt P02679 FGG; UniProt P02675 FGB
- Fg: initial 8945.5; UniProt P02671 FGA; UniProt P02679 FGG; UniProt P02675 FGB
- DP: initial 0; fixed
- P: initial 0; UniProt P00747 PLG
- XF: initial 0; UniProt P02671 FGA; UniProt P02679 FGG; UniProt P02675 FGB
- XIII: initial 70.3; UniProt P00488 F13A1; UniProt P05160 F13B
- Pg: initial 2154.3; UniProt P00747 PLG
- APC: initial 0; UniProt P04070 PROC
- IIa_Tmod: initial 0; UniProt P07204 THBD; UniProt P00734 F2
- PC: initial 60; UniProt P04070 PROC
- Tmod: initial 50; UniProt P07204 THBD
- TF: initial 0; UniProt P13726 F3
- VIIa_TF: initial 0; UniProt P13726 F3; UniProt P08709 F7
- VII_TF: initial 0; UniProt P13726 F3; UniProt P08709 F7
- Xa_TFPI: initial 0; UniProt P00742 F10; UniProt P10646 TFPI
- TFPI: initial 2.5; UniProt P10646 TFPI
- PS: initial 300; UniProt P07225 PROS1
- VKH2: initial 0.1; CHEBI:28384
- Va_Xa: initial 0; UniProt P12259 F5; UniProt P00742 F10
- CA: initial 0
- XII: initial 375; UniProt P00748 F12
- K: initial 0; UniProt P03952 KLKB1
- ATIII_Heparin: initial 0; CHEBI:28304; UniProt P01008 SERPINC1
- Xa_ATIII_Heparin: initial 0; CHEBI:28304; UniProt P00742 F10; UniProt P01008 SERPINC1
- VK: initial 1; CHEBI:28384
- C_warf: initial 0; fixed; CHEBI:10033
- VKO: initial 0.1; CHEBI:28384
- Pk: initial 450; UniProt P03952 KLKB1
- FDP: initial 0; UniProt P02671 FGA; UniProt P02679 FGG; UniProt P02675 FGB
- D: initial 0
- TAT: initial 0; UniProt P00734 F2; UniProt P01008 SERPINC1
- VIIa_TF_Xa_TFPI: initial 0; UniProt P13726 F3; UniProt P00742 F10; UniProt P08709 F7; UniProt P10646 TFPI
- XIIIa: initial 0; UniProt P00488 F13A1
- IIa_ATIII_Heparin: initial 0; CHEBI:28304; UniProt P01008 SERPINC1; UniProt P00734 F2
- A_warf: initial 0; fixed; CHEBI:10033
- IXa_ATIII_Heparin: initial 0; CHEBI:28304; UniProt P00740 F9; UniProt P01008 SERPINC1
- VK_p: initial 0; CHEBI:28384

Reactions
1. r1 : VIII => VIIIa
   essential activator: IIa
   rate = compartment_1 * Hyperbolic_rate_law(v, VIII, IIa, k)
   with v = 50000, k = 1e-06
2. r2 : VIIIa => (nothing)
   essential activator: APC_PS
   rate = compartment_1 * Hyperbolic_rate_law(v, VIIIa, APC_PS, k)
   with v = 50, k = 1
3. r3 : IX => IXa
   essential activator: XIa
   rate = compartment_1 * Hyperbolic_rate_law(v, IX, XIa, k)
   with v = 7, k = 10
4. r4 : XI => XIa
   essential activator: XIIa
   rate = compartment_1 * Hyperbolic_rate_law(v, XI, XIIa, k)
   with v = 7, k = 1
5. r5 : XI => XIa
   essential activator: IIa
   rate = compartment_1 * Hyperbolic_rate_law(v, XI, IIa, k)
   with v = 10, k = 10
6. r6 : VII => VIIa
   essential activator: IIa
   rate = compartment_1 * Hyperbolic_rate_law(v, VII, IIa, k)
   with v = 0.1, k = 10
7. r7 : X => Xa
   essential activator: IXa
   rate = compartment_1 * Hyperbolic_rate_law(v, X, IXa, k)
   with v = 0.02, k = 10
8. r8 : X => Xa
   essential activator: IXa_VIIIa
   rate = compartment_1 * Hyperbolic_rate_law(v, X, IXa_VIIIa, k)
   with v = 2, k = 0.1
9. r9 : X => Xa
   essential activator: VIIa
   rate = compartment_1 * Hyperbolic_rate_law(v, X, VIIa, k)
   with v = 1e-09, k = 10
10. r10: V => Va
   essential activator: IIa
   rate = compartment_1 * Hyperbolic_rate_law(v, V, IIa, k)
   with v = 50000, k = 10
11. r11: Va => (nothing)
   essential activator: APC_PS
   rate = compartment_1 * Hyperbolic_rate_law(v, Va, APC_PS, k)
   with v = 50, k = 1
12. r12: II => IIa
   essential activator: Va_Xa
   rate = compartment_1 * Hyperbolic_rate_law(v, II, Va_Xa, k)
   with v = 100, k = 10
13. r13: II => IIa
   essential activator: Xa
   rate = compartment_1 * Hyperbolic_rate_law(v, II, Xa, k)
   with v = 9, k = 500
14. r14: Fg => F
   essential activator: IIa
   rate = compartment_1 * Hyperbolic_rate_law(v, Fg, IIa, k)
   with v = 20000, k = 0.5
15. r15: Fg => FDP
   essential activator: P
   rate = compartment_1 * Hyperbolic_rate_law(v, Fg, P, k)
   with v = 500, k = 500
16. r16: F => XF
   essential activator: XIIIa
   rate = compartment_1 * Hyperbolic_rate_law(v, F, XIIIa, k)
   with v = 7, k = 10
17. r17: F => FDP
   essential activator: P
   rate = compartment_1 * Hyperbolic_rate_law(v, F, P, k)
   with v = 7, k = 10
18. r18: XF => D
   essential activator: P
   rate = compartment_1 * Hyperbolic_rate_law(v, XF, P, k)
   with v = 7, k = 100
19. r19: XF => D
   essential activator: APC_PS
   rate = compartment_1 * Hyperbolic_rate_law(v, XF, APC_PS, k)
   with v = 1, k = 1
20. r20: XIII => XIIIa
   essential activator: IIa
   rate = compartment_1 * Hyperbolic_rate_law(v, XIII, IIa, k)
   with v = 7, k = 1
21. r21: Pg => P
   essential activator: IIa
   rate = compartment_1 * Hyperbolic_rate_law(v, Pg, IIa, k)
   with v = 7, k = 5000
22. r22: Pg => P
   essential activator: F
   rate = compartment_1 * Hyperbolic_rate_law(v, Pg, F, k)
   with v = 5, k = 10000
23. r23: Pg => P
   essential activator: APC_PS
   rate = compartment_1 * Hyperbolic_rate_law(v, Pg, APC_PS, k)
   with v = 2, k = 1
24. r24: PC => APC
   essential activator: IIa_Tmod
   rate = compartment_1 * Hyperbolic_rate_law(v, PC, IIa_Tmod, k)
   with v = 7, k = 1
25. r25: Va_Xa => (nothing)
   essential activator: APC_PS
   rate = compartment_1 * Hyperbolic_rate_law(v, Va_Xa, APC_PS, k)
   with v = 2, k = 1
26. r26: IXa + VIIIa => IXa_VIIIa
   rate = compartment_1 * Irreversible_association(IXa, VIIIa, c)
   with c = 0.01
27. r27: Va + Xa => Va_Xa
   rate = compartment_1 * Irreversible_association(Va, Xa, c)
   with c = 0.5
28. r28: IIa + Tmod => IIa_Tmod
   rate = compartment_1 * Irreversible_association(IIa, Tmod, c)
   with c = 0.5
29. r29: VIIa + TF => VIIa_TF
   rate = compartment_1 * Irreversible_association(VIIa, TF, c)
   with c = 0.5
30. r30: VII + TF => VII_TF
   rate = compartment_1 * Irreversible_association(VII, TF, c)
   with c = 0.1
31. r31: VIIa_TF + Xa_TFPI => VIIa_TF_Xa_TFPI
   rate = compartment_1 * Irreversible_association(VIIa_TF, Xa_TFPI, c)
   with c = 0.5
32. r32: Xa + TFPI => Xa_TFPI
   rate = compartment_1 * Irreversible_association(Xa, TFPI, c)
   with c = 0.5
33. r33: VII_TF => VIIa_TF
   essential activator: Xa
   rate = compartment_1 * Hyperbolic_rate_law(v, VII_TF, Xa, k)
   with v = 70, k = 1
34. r34: X => Xa
   essential activator: VIIa_TF
   rate = compartment_1 * Hyperbolic_rate_law(v, X, VIIa_TF, k)
   with v = 900, k = 200
35. r35: IX => IXa
   essential activator: VIIa_TF
   rate = compartment_1 * Hyperbolic_rate_law(v, IX, VIIa_TF, k)
   with v = 70, k = 1
36. r36: VII_TF => VIIa_TF
   essential activator: TF
   rate = compartment_1 * Hyperbolic_rate_law(v, VII_TF, TF, k)
   with v = 1000, k = 1
37. r37: APC + PS => APC_PS
   rate = compartment_1 * Irreversible_association(APC, PS, c)
   with c = 0.5
38. r38: VII => VIIa
   essential activator: Xa
   rate = compartment_1 * Hyperbolic_rate_law(v, VII, Xa, k)
   with v = 1, k = 10
39. r39: VII => VIIa
   essential activator: VIIa_TF
   rate = compartment_1 * Hyperbolic_rate_law(v, VII, VIIa_TF, k)
   with v = 1, k = 10
40. r40: VII => VIIa
   essential activator: IXa
   rate = compartment_1 * Hyperbolic_rate_law(v, VII, IXa, k)
   with v = 0.2, k = 10
41. r41: XII => XIIa
   essential activator: CA
   rate = compartment_1 * Hyperbolic_rate_law(v, XII, CA, k)
   with v = 7, k = 1
42. r42: XII => XIIa
   essential activator: K
   rate = compartment_1 * Hyperbolic_rate_law(v, XII, K, k)
   with v = 70, k = 1
43. r43: Pk => K
   essential activator: XIIa
   rate = compartment_1 * Hyperbolic_rate_law(v, Pk, XIIa, k)
   with v = 7, k = 1
44. r44: IIa + ATIII_Heparin => IIa_ATIII_Heparin
   rate = compartment_1 * Irreversible_association(IIa, ATIII_Heparin, c44)
45. r45: Xa + ATIII_Heparin => Xa_ATIII_Heparin
   rate = compartment_1 * Irreversible_association(Xa, ATIII_Heparin, c45)
46. r46: IXa + ATIII_Heparin => IXa_ATIII_Heparin
   rate = compartment_1 * Irreversible_association(IXa, ATIII_Heparin, c46)
47. r47: VK => VKH2
   modifier: C_warf (lowers the rate)
   rate = compartment_1 * Warfarin_inhibited_first_order_kinetics(I_max, C_warf, IC50, VK, d_VK2)
48. r48: VKO => VK
   modifier: C_warf (lowers the rate)
   rate = compartment_1 * Warfarin_inhibited_first_order_kinetics(I_max, C_warf, IC50, VKO, d_VKO)
49. pII_VKH2: (nothing) => II
   modifier: VKH2 (raises the rate)
   rate = compartment_1 * VKH2mediated_factor_production(d_II, II0, VKH2, VKH20)
50. pVII_VKH2: (nothing) => VII
   modifier: VKH2 (raises the rate)
   rate = compartment_1 * VKH2mediated_factor_production(d_VII, VII0, VKH2, VKH20)
51. pIX_VKH2: (nothing) => IX
   modifier: VKH2 (raises the rate)
   rate = compartment_1 * VKH2mediated_factor_production(d_IX, IX0, VKH2, VKH20)
52. pX_VKH2: (nothing) => X
   modifier: VKH2 (raises the rate)
   rate = compartment_1 * VKH2mediated_factor_production(d_X, X0, VKH2, VKH20)
53. pPC_VKH2: (nothing) => PC
   modifier: VKH2 (raises the rate)
   rate = compartment_1 * VKH2mediated_factor_production(d_PC, PC0, VKH2, VKH20)
54. pPS_VKH2: (nothing) => PS
   modifier: VKH2 (raises the rate)
   rate = compartment_1 * VKH2mediated_factor_production(d_PS, PS0, VKH2, VKH20)
55. dFg: Fg => FDP
   rate = compartment_1 * d_Fg * Fg
56. dF: F => FDP
   rate = compartment_1 * k1 * F
   with k1 = 0.05
57. dXF: XF => D
   rate = compartment_1 * k1 * XF
   with k1 = 0.05
58. dII: II => (nothing)
   rate = compartment_1 * d_II * II
59. dIIa: IIa => TAT
   rate = compartment_1 * k1 * IIa
   with k1 = 67.4
60. dTF: TF => (nothing)
   rate = compartment_1 * k1 * TF
   with k1 = 0.05
61. dV: V => (nothing)
   rate = compartment_1 * d_V * V
62. dVa: Va => (nothing)
   rate = compartment_1 * k1 * Va
   with k1 = 20
63. dVII: VII => (nothing)
   rate = compartment_1 * d_VII * VII
64. dVIIa: VIIa => (nothing)
   rate = compartment_1 * k1 * VIIa
   with k1 = 20
65. dVIII: VIII => (nothing)
   rate = compartment_1 * d_VIII * VIII
66. dVIIIa: VIIIa => (nothing)
   rate = compartment_1 * k1 * VIIIa
   with k1 = 20
67. dX: X => (nothing)
   rate = compartment_1 * d_X * X
68. dXa: Xa => (nothing)
   rate = compartment_1 * k1 * Xa
   with k1 = 20
69. dIX: IX => (nothing)
   rate = compartment_1 * d_IX * IX
70. dIXa: IXa => (nothing)
   rate = compartment_1 * k1 * IXa
   with k1 = 20
71. dXII: XII => (nothing)
   rate = compartment_1 * d_XII * XII
72. dXIIa: XIIa => (nothing)
   rate = compartment_1 * k1 * XIIa
   with k1 = 20
73. dXIII: XIII => (nothing)
   rate = compartment_1 * d_XIII * XIII
74. dXIIIa: XIIIa => (nothing)
   rate = compartment_1 * k1 * XIIIa
   with k1 = 0.69
75. dPk: Pk => (nothing)
   rate = compartment_1 * d_Pk * Pk
76. dK: K => (nothing)
   rate = compartment_1 * k1 * K
   with k1 = 20
77. dPg: Pg => (nothing)
   rate = compartment_1 * d_Pg * Pg
78. dP: P => (nothing)
   rate = compartment_1 * k1 * P
   with k1 = 20
79. dPC: PC => (nothing)
   rate = compartment_1 * d_PC * PC
80. dAPC: APC => (nothing)
   rate = compartment_1 * k1 * APC
   with k1 = 20.4
81. dPS: PS => (nothing)
   rate = compartment_1 * d_PS * PS
82. dFDP: FDP => (nothing)
   rate = compartment_1 * k1 * FDP
   with k1 = 3.5
83. dD: D => (nothing)
   rate = compartment_1 * k1 * D
   with k1 = 0.1
84. dTFPI: TFPI => (nothing)
   rate = compartment_1 * d_TFPI * TFPI
85. dVIIa_TF: VIIa_TF => (nothing)
   rate = compartment_1 * k1 * VIIa_TF
   with k1 = 20
86. dVII_TF: VII_TF => (nothing)
   rate = compartment_1 * k1 * VII_TF
   with k1 = 0.7
87. dAPC_PS: APC_PS => (nothing)
   rate = compartment_1 * k1 * APC_PS
   with k1 = 20
88. dVa_Xa: Va_Xa => (nothing)
   rate = compartment_1 * k1 * Va_Xa
   with k1 = 20
89. dIXa_VIIIa: IXa_VIIIa => (nothing)
   rate = compartment_1 * k1 * IXa_VIIIa
   with k1 = 20
90. dTmod: Tmod => (nothing)
   rate = compartment_1 * d_Tmod * Tmod
91. dIIa_Tmod: IIa_Tmod => (nothing)
   rate = compartment_1 * k1 * IIa_Tmod
   with k1 = 20
92. dXa_TFPI: Xa_TFPI => (nothing)
   rate = compartment_1 * k1 * Xa_TFPI
   with k1 = 20
93. dVIIa_TF_Xa_TFPI: VIIa_TF_Xa_TFPI => (nothing)
   rate = compartment_1 * k1 * VIIa_TF_Xa_TFPI
   with k1 = 20
94. dTAT: TAT => (nothing)
   rate = compartment_1 * k1 * TAT
   with k1 = 0.2
95. dCA: CA => (nothing)
   rate = compartment_1 * k1 * CA
   with k1 = 0.05
96. dXIa: XIa => (nothing)
   rate = compartment_1 * k1 * XIa
   with k1 = 20
97. dVKH2: VKH2 => VKO
   rate = compartment_1 * d_VKH2 * VKH2
98. VK_transport: VK <=> VK_p
   rate = compartment_1 * (VitaminK_k12 * VK - VitaminK_k21_Vc * VK_p)
99. eHeparin: ATIII_Heparin => (nothing)
   rate = compartment_1 * Heparin_ke * ATIII_Heparin
100. eHeparinXa: Xa_ATIII_Heparin => (nothing)
   rate = compartment_1 * Heparin_ke * Xa_ATIII_Heparin
101. eHeparinIXa: IXa_ATIII_Heparin => (nothing)
   rate = compartment_1 * Heparin_ke * IXa_ATIII_Heparin
102. eHeparinIIa: IIa_ATIII_Heparin => (nothing)
   rate = compartment_1 * Heparin_ke * IIa_ATIII_Heparin
103. dXI: XI => (nothing)
   rate = compartment_1 * k1 * XI
   with k1 = 0.1
104. pXII: (nothing) => XII
   rate = compartment_1 * Factor_production(XII0, d_XII)
105. pVIII: (nothing) => VIII
   rate = compartment_1 * Factor_production(VIII0, d_VIII)
106. pXI: (nothing) => XI
   rate = compartment_1 * Factor_production(XI0, d_XI)
107. pV: (nothing) => V
   rate = compartment_1 * Factor_production(V0, d_V)
108. pFg: (nothing) => Fg
   rate = compartment_1 * Factor_production(Fg0, d_Fg)
109. pXIII: (nothing) => XIII
   rate = compartment_1 * Factor_production(XIII0, d_XIII)
110. pPg: (nothing) => Pg
   rate = compartment_1 * Factor_production(Pg0, d_Pg)
111. pTmod: (nothing) => Tmod
   rate = compartment_1 * Factor_production(Tmod0, d_Tmod)
112. pTFPI: (nothing) => TFPI
   rate = compartment_1 * Factor_production(TFPI0, d_TFPI)
113. pPk: (nothing) => Pk
   rate = compartment_1 * Factor_production(Pk0, d_Pk)
114. pVK: (nothing) => VK
   rate = compartment_1 * Factor_production(VK0, d_VK)
115. dVK: VK => (nothing)
   rate = compartment_1 * d_VK * VK

Rules and equations
- DP = FDP + D
- d(C_warf)/dt = Warfarin_ka * A_warf / Warfarin_Vd - Warfarin_ke * C_warf
- d(A_warf)/dt = (-Warfarin_ka) * A_warf
- d(Integral_Fibrin)/dt = F

Functions
- Irreversible_association(s1, s2, c) = s1 * s2 / c
- Hyperbolic_rate_law(v, substrate, enzyme, k) = v * substrate * enzyme / (k + enzyme)
- Factor_production(initial, degradation) = initial * degradation
- VKH2mediated_factor_production(d_factor, factor_initial, VKH2, VKH2_initial) = d_factor * factor_initial * VKH2 / VKH2_initial
- Warfarin_inhibited_first_order_kinetics(Imax, Cwarf, IC50, substrate, degradation) = degradation * substrate * (1 - Imax * Cwarf / (IC50 + Cwarf))

Parameters
I_max = 1; IC50 = 0.34; II0 (II(0)) = 1394.4; VII0 (VII(0)) = 10; IX0 (IX(0)) = 89.6; X0 (X(0)) = 174.3; PC0 (PC(0)) = 60; PS0 (PS(0)) = 300; VKH20 (VKH2(0)) = 0.1; d_II = 0.01; d_VII = 0.12; d_IX = 0.029
d_X = 0.018; d_PC = 0.05; d_PS = 0.0165; VitaminK_Vc = 24; d_VK2 = 0.0228; d_VKH2 = 0.228; d_VKO = 0.228; VK0 (VK(0)) = 1; VKO0 (VKO(0)) = 0.1; VitaminK_k21_Vc (VitaminK_k21/Vc) = 0.000508333; VitaminK_k12 = 0.0587; Heparin_ke = 0.693
Warfarin_ka = 1; Warfarin_Vd = 10; Warfarin_CL = 0.2; Warfarin_ke = 0.02; Integral_Fibrin = 0; d_XII = 0.012; d_VIII = 0.058; d_XI = 0.1; d_V = 0.043; d_Fg = 0.032; d_XIII = 0.0036; d_Pg = 0.05
d_Tmod = 0.05; d_TFPI = 20; d_Pk = 0.05; XII0 (XII(0)) = 375; VIII0 (VIII(0)) = 0.7; XI0 (XI(0)) = 30.6; V0 (V(0)) = 26.7; Fg0 (Fg(0)) = 8945.5; XIII0 (XIII(0)) = 70.3; Pg0 (Pg(0)) = 2154.3; Tmod0 (Tmod(0)) = 50; TFPI0 (TFPI(0)) = 2.5
Pk0 (Pk(0)) = 450; R1 = 0.140845; R2 = 1; c44 = 0.119718; c45 = 0.85; c46 = 0.85; clottingTime_s (clottingTime [s]) = 0; d_VK = 0.2052

Initial assignments
- VIII = VIII0
- IX = IX0
- XIa = XI0 * 0.148
- XI = XI0 * 0.339
- VII = VII0
- X = X0
- V = V0
- II = II0
- Fg = Fg0
- XIII = XIII0
- Pg = Pg0
- PC = PC0
- Tmod = Tmod0
- TFPI = TFPI0
- PS = PS0
- VKH2 = VKH20
- XII = XII0
- VK = VK0
- VKO = VKO0
- Pk = Pk0
- d_VKH2 = d_VK2 * VK0 / VKH20
- d_VKO = d_VK2 * VK0 / VKO0
- VitaminK_k21_Vc = 0.0122 / VitaminK_Vc
- Warfarin_ke = Warfarin_CL / Warfarin_Vd
- c44 = c45 * R1
- c46 = c45 * R2

Events
- clottingTime event: when Integral_Fibrin * 3600 > 1500, set clottingTime_s = time * 3600
- dilution event: when time > 0, set compartment_1 = compartment_1 * 3

This is Wajima2009_BloodCoagulation_aPTTtest (BioModels BIOMD0000000338).

Organism: Homo sapiens
Publication: PMID 19516255
Annotated as: GO:0072378

This model is from the article:
A comprehensive model for the humoral coagulation network in humans.
Wajima T, Isbister GK, Duffull SB. Clinical Pharmacology and therapeuticsVolume 86, Issue 3, 10 June 2009, EPub 19516255,
Abstract:
Coagulation is an important process in hemostasis and comprises a complicated interaction of multiple enzymes and proteins. We have developed a mechanistic quantitative model of the coagulation network. The model accurately describes the time courses of coagulation factors following in vivo activation as well as in vitro blood coagulation tests of prothrombin time (PT, often reported as international normalized ratio (INR)) and activated partial thromboplastin time (aPTT). The model predicts the concentration-time and time-effect profiles of warfarin, heparins, and vitamin K in humans. The model can be applied to predict the time courses of coagulation kinetics in clinical situations (e.g., hemophilia) and for biomarker identification during drug development. The model developed in this study is the first quantitative description of the comprehensive coagulation network.